Reaction: alpha-maltotriose (MNXM1104527) + alpha-isomaltosyl-(1->4)-D-maltotriose (MNXM1375616) = 2 alpha-maltotetraose (MNXM1104617)
Mass and charge balanced.
Compounds:
- alpha-maltotriose (MNXM1104527; chebi:27931), C18H32O16, charge 0, SMILES OC[C@H]1O[C@H](O[C@H]2[C@H](O)[C@@H](O)[C@@H](O[C@H]3[C@H](O)[C@@H](O)[C@@H](O)O[C@@H]3CO)O[C@@H]2CO)[C@H](O)[C@@H](O)[C@@H]1O
- alpha-isomaltosyl-(1->4)-D-maltotriose (MNXM1375616; chebi:186601), C30H52O26, charge 0, SMILES OC[C@H]1O[C@H](OC[C@H]2O[C@H](O[C@H]3[C@H](O)[C@@H](O)[C@@H](O[C@H]4[C@H](O)[C@@H](O)[C@@H](O[C@H]5[C@H](O)[C@@H](O)C(O)O[C@@H]5CO)O[C@@H]4CO)O[C@@H]3CO)[C@H](O)[C@@H](O)[C@@H]2O)[C@H](O)[C@@H](O)[C@@H]1O
- alpha-maltotetraose (MNXM1104617; chebi:61988), C24H42O21, charge 0, SMILES OC[C@H]1O[C@H](O[C@H]2[C@H](O)[C@@H](O)[C@@H](O[C@H]3[C@H](O)[C@@H](O)[C@@H](O[C@H]4[C@H](O)[C@@H](O)[C@@H](O)O[C@@H]4CO)O[C@@H]3CO)O[C@@H]2CO)[C@H](O)[C@@H](O)[C@@H]1O

The same reaction in each source database:
- MetaCyc: 2 maltotetraose => alpha-isomaltosyl-(1->4)-maltotriose + maltotriose
- Rhea: 2 D-maltotetraose = alpha-isomaltosyl-(1->4)-D-maltotriose + D-maltotriose

Names: 1,4-alpha-glucan 6-alpha-glucosyltransferase
EC numbers: 2.4.1.24 (1,4-alpha-glucan 6-alpha-glucosyltransferase)
Source identifiers: MetaCyc RXN-22634, Rhea 70179
MetaNetX MNXR201405
